MNXR172004: reaction in the MetaNetX namespace

Reaction: H(+) + 2-hexadecanoyl-sn-glycero-3-phosphocholine + 1-O-(1Z-octadecenoyl)-2-(9Z-octadecenoyl)-sn-glycero-3-phospho-N-hexadecanoyl-ethanolamine = 1,2-dihexadecanoyl-sn-glycero-3-phosphocholine + 1-(1Z-octadecenyl)-2-(9Z-octadecenoyl)-sn-glycero-3-phosphoethanolamine
Mass and charge balanced.
Compounds:
- H(+) (MNXM1; mnx:PROTON), H, charge 1, SMILES [H+]
- 2-hexadecanoyl-sn-glycero-3-phosphocholine (MNXM481111; chebi:76078), C24H50NO7P, charge 0, SMILES CCCCCCCCCCCCCCCC(=O)O[C@H](CO)COP(=O)([O-])OCC[N+](C)(C)C
- 1-O-(1Z-octadecenoyl)-2-(9Z-octadecenoyl)-sn-glycero-3-phospho-N-hexadecanoyl-ethanolamine (MNXM745561; chebi:138663), C57H109NO8P, charge -1, SMILES CCCCCCCC/C=C\CCCCCCCC(=O)O[C@H](CO/C=C\CCCCCCCCCCCCCCCC)COP(=O)([O-])OCCNC(=O)CCCCCCCCCCCCCCC
- 1,2-dihexadecanoyl-sn-glycero-3-phosphocholine (MNXM32122; chebi:72999), C40H80NO8P, charge 0, SMILES CCCCCCCCCCCCCCCC(=O)OC[C@H](COP(=O)([O-])OCC[N+](C)(C)C)OC(=O)CCCCCCCCCCCCCCC
- 1-(1Z-octadecenyl)-2-(9Z-octadecenoyl)-sn-glycero-3-phosphoethanolamine (MNXM72854; chebi:78340), C41H80NO7P, charge 0, SMILES CCCCCCCC/C=C\CCCCCCCC(=O)O[C@H](CO/C=C\CCCCCCCCCCCCCCCC)COP(=O)([O-])OCC[NH3+]

The same reaction in each source database:
- Rhea 63592: 1-(1Z-octadecenyl)-2-(9Z-octadecenoyl)-sn-glycero-3-phosphoethanolamine + 1,2-dihexadecanoyl-sn-glycero-3-phosphocholine = 1-O-(1Z-octadecenoyl)-2-(9Z-octadecenoyl)-sn-glycero-3-phospho-N-hexadecanoyl-ethanolamine + 2-hexadecanoyl-sn-glycero-3-phosphocholine + H(+)
